# putative membrane protein
KEGG ortholog K08996
Symbol: yagU

[Functional classification]
- KEGG Orthology (KO) > Not Included in Pathway or Brite > Poorly characterized > General function prediction only

[Genes in model organisms]
- Escherichia coli K-12 MG1655: yagU

[Cross-references]
- COG: COG3477
